Protein-protein interaction map of Notch transcription modifiers
Modifiers of notch transcriptional activity identified by genome-wide RNAi. Philippos Mourikis, et al. BMC Dev Biol. 2010;10:107-107. PMC2976970, F3

Protein-protein interaction map of Notch transcription modifiers. The Notch interaction network was generated by connecting the Notch transcription modifiers identified in the genome-wide study with protein-protein interaction links (e.g. two-hybrid and Co-IP data from the DroID database []). This resulting network included 126 genes (nodes) with 237 physical interactions (edges). Genetic interactions were not used for the network and the resulting map was drawn using Cytoscape []. A. These physical links are shown in relation to components of the activated Notch pathway (N and Su(H)) and the Notch repressor complex (Su(H), H, CtBP and gro), shown in red. B. Expanded view of the chromatin factors identified in this study that form the central core of the interaction network (blue). C. Ttk is a known downstream target of Notch signaling. The transcriptional and physical interaction data suggests that this factor may have a positive feedback role in Notch induced transcription. D. Factors with roles in mRNA processing (yellow). The interaction network suggests that these proteins may be working though the chromatin machinery to modulate Notch transcription. E. The interaction network suggests the possibility of a similar chromatin based mechanism for the class of ribosomal proteins known as Minute. The network file is included with the supplemental data (Additional file ) and can be viewed in detail using the open source Cytoscape viewer http://www.cytoscape.org.

Automatic matches of the figure's words to Homo sapiens gene names (unchecked): SIN3A, DMAP1, CDK8, MED17, RPS9, RPL6, MYB, CDK9, RPS17, RPL19, SMG1, UPF2, TTK, HEPH
